Relations of Homo sapiens OLFM2 in Comparative Toxicogenomics Database, through Pathway Commons
Gene-to-gene relations here were derived automatically, often by joining two papers through a shared chemical. They need not mean that one gene acts on the other.

OLFM2 has its expression controlled by TGFB1 [PMID 30165855].
OLFM2 is affected by 17beta-estradiol [PMID 30165855]; 4,4'-sulfonyldiphenol [PMID 31601247]; Aflatoxin B2 alpha [PMID 30157460]; N(alpha)-methyl-L-tryptophan [PMID 31054353]; S-(1,2-dichlorovinyl)-L-cysteine [PMID 35811015]; aflatoxin B1 [PMID 30157460]; benzo[a]pyrene [PMID 27901495, 30157460]; benzo[e]pyrene [PMID 30157460]; doxorubicin [PMID 30031762]; ethylparaben [PMID 37690743]; lipopolysaccharide [PMID 35811015]; methapyrilene [PMID 30157460]; paracetamol [PMID 29067470]; silicon dioxide [PMID 25895662]; sodium arsenite [PMID 29301061]; sunitinib [PMID 31533062]; triclosan [PMID 30510588].